Pathway figure: Prediction of Oncogenic Interactions and Cancer-Related Signaling Networks Based on Network Topology
Paper: Prediction of Oncogenic Interactions and Cancer-Related Signaling Networks Based on Network Topology. Marcio Luis Acencio, et al. PLoS One. 2013;8(10):e77521. PMC3808429, Figure 7
Text mining of the figure suggests these Homo sapiens genes: ERBB2, CTNNB1, EGFR, HSP90AA1, SHC1, SRC, JAK1, PLCG1, STAT3, HIF1A, VEGFA

Caption: This subnetwork contains 24 interactions. The highlighted solid edges represent the interactions present in the corresponding OLP. The highlighted dashed edges represent the interactions of the potential oncogenic pathway (ERBB2 EGFR STAT3 VEGFA). Blue and red edges represent, respectively, protein physical and transcriptional regulation interactions; orange nodes represent genes participating in the known or potential oncogenic pathways.
